Curated chemical-gene interactions, Comparative Toxicogenomics Database
Organism: Haemonchus contortus

Interactions in context:
- DYF-7 protein results in increased susceptibility to the compound (PMID 25224687)

Compound: moxidectin (MeSH C027837)
